A compound

Properties:
* Formula: C16H30O6
* Exact mass: 318.2042
* Mol weight: 318.41

Reactions:
* UDP-glucose + (-)-Menthol <=> UDP + this compound (R02179, EC 2.4.1.127)

Classification:
* Lipids > PR  Prenol lipids > PR01 Isoprenoids > PR0102 C10 isoprenoids (monoterpenes) > PR010209 Menthane monoterpenoids

Name of this compound: (-)-Menthyl O-beta-D-glucoside
KEGG compound C03962

Cross-references:
* PubChem: 6683
* ChEBI: 15411
* LIPIDMAPS: LMPR0102090060
* NIKKAJI: J781.171C
